Pgr15l (MGI:MGI:2676330)
Organism: Mus musculus
Type: Gene Ontology causal activity model

Other statements:
- Pgr15l (located in non-motile cilium) [direct assay: PMID 24316073]